Pathway figure: TGFB-dependent signaling implicated in fibrosis process
Paper: Interaction between sphingosine kinase/sphingosine 1 phosphate and transforming growth factor-β/Smads pathways in experimental intestinal fibrosis. An in vivo immunohistochemical study. Roberta Sferra, et al. Eur J Histochem. 2018 Jul 24;62(3):2956. PMC6077868, Figure 7
Candidate Homo sapiens genes, from OCR of the figure and alias matching: SPHK1, RHOA, MTOR

Caption: Schematic representation of TGF-β dependent signaling implicated in fibrosis process. TGF-β upon biding its receptors, activates both canonical Smads pathway and noncanonical pathway (SPHK1/S1P/mTOR), inducing transcription of pro-fibrotic target genes.
